VEGF-VEGFR signaling pathway
Vascular Endothelial Growth Factor A VEGFA Inhibition: An Effective Treatment Strategy for Psoriasis. Ya Chen, et al. Int J Mol Sci. 2024 Jan;25(1). PMC10778864, F2

Schematic diagram of VEGF-VEGFR signaling pathway. The members of the VEGF family include VEGFA, VEGFB, VEGFC, VEGFD, VEGFE, and PlGF. VEGFA has an important role in regulating the normal body and disease-related angiogenesis. VEGFB, PIGF, and VEGFA combine with VEGFR-1; VEGFA, VEGFC, and VEGFE combine with VEGFR-2; VEGFC and VEGFD combine with VEGFR-3. The VEGFR-1 and VEGFR-2 systems are responsible for angiogenesis, while VEGFR-3 is responsible for the angiogenesis of both blood vessels and lymphatics

Possible Homo sapiens genes, matched automatically to the figure's text: VEGFB, VEGFA, PIGF, VEGFC, VEGFD
